MAEA (macrophage erythroblast attacher)
Signalling relations curated in SPIKE. Organism: Homo sapiens.

- Interacts with: PSMC3 (IP) [PMID 16713569]